Reaction: an [HPr protein]-Npi-phospho-L-histidine (MNXM162243) [side 1] + 2 H(+) (MNXM1) [side 1] + beta-D-fructopyranose (MNXM43814) [side 2] = an [HPr]-L-histidine (MNXM162244) [side 1] + beta-D-fructopyranose 1-phosphate (MNXM43815) [side 1]
Mass and charge balanced. Transport between compartments.
Compounds:
- an [HPr protein]-Npi-phospho-L-histidine (MNXM162243; metacycM:Hpr-pi-phospho-L-histidines), C6H6N3O4P*2, charge -2, SMILES [*]N[C@@H](CC1=CN=CN1P(=O)([O-])[O-])C([*])=O
- H(+) (MNXM1; mnx:PROTON), H, charge 1, SMILES [H+]
- beta-D-fructopyranose (MNXM43814; chebi:41005), C6H12O6, charge 0, SMILES OC[C@@]1(O)OC[C@@H](O)[C@@H](O)[C@@H]1O
- an [HPr]-L-histidine (MNXM162244; metacycM:Hpr-Histidine), C6H7N3O*2, charge 0, SMILES [*]N[C@@H](CC1=CNC=N1)C([*])=O
- beta-D-fructopyranose 1-phosphate (MNXM43815; chebi:42320), C6H13O9P, charge 0, SMILES O=P(O)(O)OC[C@@]1(O)OC[C@@H](O)[C@@H](O)[C@@H]1O

The same reaction in each source database:
- MetaCyc: an [HPr protein]-Npi-phospho-L-histidine [inside] + beta-D-fructopyranose [outside] => beta-D-fructopyranose 1-phosphate [inside] + an [HPr]-L-histidine [inside]

Names: protein-N(pi)-phosphohistidine--D-fructose phosphotransferase
EC numbers: 2.7.1.202 (protein-N(pi)-phosphohistidine--D-fructose phosphotransferase)
Source identifiers: MetaCyc RXN-15157
MetaNetX MNXR119177
